SNORD115-9 (Homo sapiens): relations recorded in Comparative Toxicogenomics Database

SNORD115-9 is affected by aflatoxin B1 [PMID 27153756]; benzo[a]pyrene [PMID 27901495]; valproic acid [PMID 29154799].